Caption: The n-6 and n-3 PUFA synthesis pathway in human T lymphocytes () and corresponding oxylipins from cytochrome P450 and lipoxygenase catalysed synthesis detected in CD3+ T cell supernatants after 48 h cell culture (PGE2 and PGD2 synthesis by the cyclooxygenase pathway are not shown). Lox, Lipoxygenase; Cyp, Cytochrome P450.
Paper: Oxylipin secretion by human CD3+ T lymphocytes in vitro is modified by the exogenous essential fatty acid ratio and life stage. Johanna von Gerichten, et al. Front Immunol. 2023;14:1206733. PMC10300345, F2
Pathway figure: Oxylipin secretion by human CD3+ T lymphocytes in vitro is modified by the exogenous essential fatty acid ratio and life stage
